Text mining of the figure suggests these Homo sapiens genes: RPTOR, MCOLN1, MAP6, TFEB, YWHAQ, MTOR

Caption: Model of Ca2+ mediated regulation of TFEB. Under normal feeding conditions TFEB is phosphorylated on the lysosomal surface and is sequestered in the cytoplasm by the 14-3-3 proteins. During starvation and physical exercise Ca2+ is released from the lysosome via MCOLN1, thus establishing a Ca2+ microdomain. This leads to calcineurin activation and TFEB de-phosphorylation. De-phosphorylated TFEB is no longer able to bind 14-3-3 proteins and can freely translocate to the nucleus where it transcriptionally activates the lysosomal/autophagic pathway.
Paper: Lysosomal calcium signaling regulates autophagy via calcineurin and TFEB. Diego L. Medina, et al. Nat Cell Biol. 2015 Mar;17(3):288-299. PMC4801004, F8
Pathway figure: Model of Ca2+ mediated regulation of TFEB
